Hunk (MGI:MGI:1347352)
GO-CAM causal activity model. Organism: Mus musculus.

Annotated activities:
- Hunk acts causally upstream of or within protein phosphorylation [direct assay: PMID 10662544]
- Hunk has protein kinase activity [direct assay: PMID 10662544]